MNXR203678: reaction in the MetaNetX namespace

Reaction: hnu (MNXM517) + O2 (MNXM735438) + D-erythro-neopterin (MNXM737038) = 2-amino-4-oxopteridine-6-carbaldehyde (MNXM723514) + H2O2 (MNXM732620) + glycolaldehyde (MNXM734590)
Not balanced or not checked.
Compounds:
- hnu (MNXM517; chebi:30212)
- O2 (MNXM735438; chebi:15379), O2, charge 0, SMILES O=O
- D-erythro-neopterin (MNXM737038; chebi:49771), C9H11N5O4, charge 0, SMILES NC1=NC2=NC=C([C@H](O)[C@H](O)CO)N=C2C(=O)N1
- 2-amino-4-oxopteridine-6-carbaldehyde (MNXM723514; chebi:70981), C7H5N5O2, charge 0, SMILES NC1=NC2=NC=C(C=O)N=C2C(=O)N1
- H2O2 (MNXM732620; chebi:16240), H2O2, charge 0, SMILES [H]OO[H]
- glycolaldehyde (MNXM734590; chebi:17071), C2H4O2, charge 0, SMILES O=CCO

The same reaction in each source database:
- Rhea 83039: D-erythro-neopterin + hnu + O2 = 2-amino-4-oxopteridine-6-carbaldehyde + glycolaldehyde + H2O2
